SEED subsystem: Glutathionylspermidine and Trypanothione

Functional roles, each with the reactions it catalyses.

Glutathionylspermidine synthase (EC 6.3.1.8)
  rxn01403: ATP + GSH + Spermidine => ADP + Phosphate + H+ + Glutathionylspermidine
Glutathionylspermidine amidohydrolase (EC 3.5.1.78)
  rxn01404: H2O + Glutathionylspermidine <=> GSH + Spermidine

Class: Stress Response > Oxidative stress